Paper: PMC4867893
Pathway figure: Reduced mitochondrial malate dehydrogenase activity has a strong effect on photorespiratory metabolism as revealed by 13C labelling
